ON 01910
Homo sapiens, Comparative Toxicogenomics Database, MeSH C507134

ON 01910 results in increased expression of mRNA:
- ACTB, ACTG1, ASXL1, BACH1, BCLAF1, CD44, CDKN1A, CLIC1, CREM, CSF1R, CTLA4, CXCL8, CYTIP, DAAM1, DCAF11, DDIT3, DDIT4, DUSP10, DUSP4, EIF2AK3, EMP1, ESR2, ETV5, EXT1, EZR, GGA2, GLIPR1, H2AZ2, H3-3B, ID2, IL6ST, JUN, JUND, KLF12, KLF5, KLF6, KMT2A, MAFF, MAN1A1, MARK4, MBNL2, MTSS1, MXI1, NDRG1, NFIB, NR3C1, NR4A2, PDE4B, PEA15, PHLDA2, PMAIP1, PRKAR1A, PRKCI, RARB, RGS2, RHOB, SOS2, SRSF7, STX12, TANK, TBL1X, TPM4, TRIB1, TXNIP, UBXN4, WDR1, ZBTB10, ZNF362 (PMID 22351695)
- SNORA11C, USP17L9P (PMID 25580850)
- CCNB1 (PMID 19029951)

ON 01910 affects the expression of mRNA:
- CLDN15, CLSTN3, DHRS3, EGR1, FABP4, FBXO2, GSE1, HLA-DQB1, IRAG2, IRF4, LAMP2, MAP3K3, MDM4, MMP9, NFKBIE, RTN4, SQSTM1, TFE3, ZNF580 (PMID 22351695)

ON 01910 results in decreased phosphorylation of protein:
- CTNNB1, FGFR2, KDR, PLK1, RYK, STAT3, TEK, TYK2, ZAP70 (PMID 25472472)
- AKT1, EIF4EBP1, MTOR, PDPK1 (PMID 19198627)
- AKT1S1 (PMID 25316768)
- AKT2 (PMID 21924492)
- CDC25C (PMID 19029951)
- CRKL (PMID 26008977)
- RPS6 (PMID 23873848)

ON 01910 results in increased phosphorylation of protein:
- BLK, EPHA1, ERBB2, FRK, FYN, LCK, MAPK9, PDGFRB, PTK2B, RET, SYK, TNK1 (PMID 25472472)
- CHEK2, H2AX (PMID 21646468)
- CDC25C (PMID 19029951)
- RANGAP1 (PMID 24223200)

ON 01910 results in decreased expression of mRNA:
- CD72, DUSP2, FOSB, LILRA4, NME1, OAS1, PTPN6, TUBB (PMID 22351695)
- CCNB1 (PMID 19029951)
- MIR4720 (PMID 25580850)

ON 01910 results in decreased expression of protein:
- BCL2L1, BID, CCND1, CCND2, MCL1, MYC (PMID 19198627)
- BCL2 (PMID 25472472)
- CCNB1 (PMID 25316768)
- CDC25C (PMID 20103597)

ON 01910 results in increased expression of protein:
- ATF3, JUN, PMAIP1 (PMID 22351695)
- CDK1, CDKN1A (PMID 25472472)
- CCNB1 (PMID 19029951)
- H2AX (PMID 25316768)

ON 01910 results in increased cleavage of protein:
- CASP3, CASP7, CASP9, PARP1 (PMID 19198627)
- LMNB1 (PMID 21646468)

ON 01910 affects the localization of protein modified form:
- MYB, RANGAP1, TRAF6 (PMID 27150054)

ON 01910 results in increased expression of:
- BCL2L11, PMAIP1 (PMID 21812421)

ON 01910 results in increased activity of protein:
- CASP3, CASP7 (PMID 21812421)

ON 01910 results in decreased activity of protein:
- EIF4E (PMID 19198627)
- PLK1 (PMID 26008977)

ON 01910 affects the localization of protein:
- MAPRE1, NUMA1 (PMID 24748653)

ON 01910 binds to protein:
- ALB (PMID 20501913)

ON 01910 results in decreased expression of:
- CCND1 (PMID 21812421)

ON 01910 affects the phosphorylation of protein:
- FOXO1 (PMID 19198627)

Interactions in context:
- ON 01910 results in decreased expression of and results in decreased phosphorylation of AKT1 protein (PMID 25472472)
- ATF3 protein results in increased susceptibility to ON 01910 (PMID 22351695)
- ON 01910 results in increased phosphorylation of and affects the localization of AURKA protein (PMID 25580850)
- ON 01910 inhibits the reaction [BAX protein binds to BAK1 protein] (PMID 22351695)
- Imatinib Mesylate promotes the reaction [ON 01910 results in increased cleavage of CASP3 protein] (PMID 26008977)
- ON 01910 promotes the reaction [Imatinib Mesylate results in increased cleavage of CASP3 protein] (PMID 26008977)
- [Gemcitabine co-treated with ON 01910] results in decreased expression of CDC25C protein (PMID 20103597)
- ON 01910 results in decreased expression of and results in decreased phosphorylation of CHEK1 protein (PMID 21646468)
- [ON 01910 co-treated with Imatinib Mesylate] results in decreased phosphorylation of CRKL protein (PMID 26008977)
- Imatinib Mesylate promotes the reaction [ON 01910 results in increased phosphorylation of H2AX protein] (PMID 26008977)
- ON 01910 promotes the reaction [Imatinib Mesylate results in increased phosphorylation of H2AX protein] (PMID 26008977)
- Imatinib Mesylate promotes the reaction [ON 01910 results in decreased expression of MCL1 protein] (PMID 26008977)
- ON 01910 promotes the reaction [Imatinib Mesylate results in decreased expression of MCL1 protein] (PMID 26008977)
- ON 01910 promotes the reaction [MYB protein binds to TRAF6 protein] (PMID 27150054)
- ON 01910 promotes the reaction [MYB protein binds to UBE2I protein] (PMID 27150054)
- ON 01910 results in decreased expression of and results in decreased sumoylation of MYB protein (PMID 27150054)
- Imatinib Mesylate promotes the reaction [ON 01910 results in increased cleavage of PARP1 protein] (PMID 26008977)
- ON 01910 promotes the reaction [Imatinib Mesylate results in increased cleavage of PARP1 protein] (PMID 26008977)
- PIK3CA protein affects the susceptibility to ON 01910 (PMID 23873848)
- ON 01910 promotes the reaction [PLK1 protein affects the susceptibility to Gemcitabine] (PMID 20103597)
- PMAIP1 protein results in increased susceptibility to ON 01910 (PMID 22351695)
- ON 01910 results in increased phosphorylation of and results in increased sumoylation of RANGAP1 protein (PMID 27150054)
- ON 01910 results in increased phosphorylation of [SUMO1 protein binds to RANGAP1 protein] (PMID 21646468)
- ON 01910 results in increased expression of and results in increased phosphorylation of TP53 protein (PMID 25472472)
- TP53 protein affects the susceptibility to ON 01910 (PMID 23873848)
- ON 01910 results in decreased expression of and results in decreased sumoylation of TRAF6 protein (PMID 27150054)

Effects on cell and tissue processes:
- ON 01910 affects activation of cysteine-type endopeptidase activity involved in apoptotic process, in Dermis, Microvessels, Endothelial Cells, Cell Line (PMID 25316768)
- ON 01910 results in increased activation of cysteine-type endopeptidase activity involved in apoptotic process, in HCT116 Cells (PMID 25316768)
- ON 01910 results in increased apoptotic mitochondrial changes, in B-Lymphocytes, Tumor Cells, Cultured (PMID 22351695)
- Acetylcysteine inhibits the reaction [ON 01910 results in increased apoptotic process], in B-Lymphocytes, Tumor Cells, Cultured (PMID 22351695)
- Decitabine promotes the reaction [ON 01910 results in increased apoptotic process], in Blood, Tumor Cells, Cultured (PMID 25472472)
- Decitabine promotes the reaction [ON 01910 results in increased apoptotic process], in Blood, Cell Line, Tumor (PMID 25472472)
- Imatinib Mesylate promotes the reaction [ON 01910 results in decreased apoptotic process], in K562 Cells (PMID 26008977)
- ON 01910 promotes the reaction [Decitabine results in increased apoptotic process], in Blood, Tumor Cells, Cultured (PMID 25472472)
- ON 01910 promotes the reaction [Decitabine results in increased apoptotic process], in Blood, Cell Line, Tumor (PMID 25472472)
- ON 01910 promotes the reaction [Imatinib Mesylate results in decreased apoptotic process], in K562 Cells (PMID 26008977)
- ON 01910 results in increased apoptotic process, in MCF-7 Cells (PMID 21812421)
- ON 01910 results in increased apoptotic process, in Breast, Cell Line, Tumor (PMID 21812421)
- ON 01910 results in increased apoptotic process, in Prostate, Cell Line, Tumor (PMID 21812421)
- ON 01910 results in increased apoptotic process, in Ovary, Cell Line, Tumor (PMID 21812421, 24471873, 25316768)
- ON 01910 results in increased apoptotic process, in Pancreas, Cell Line, Tumor (PMID 21812421)
- ON 01910 results in increased apoptotic process, in Microglia, Cell Line, Tumor (PMID 21812421)
- ON 01910 results in increased apoptotic process, in Lung, Cell Line, Tumor (PMID 21812421)
- ON 01910 results in increased apoptotic process, in Stomach, Cell Line, Tumor (PMID 21812421)
- ON 01910 results in increased apoptotic process, in HeLa Cells (PMID 21812421)
- ON 01910 results in increased apoptotic process, in HCT116 Cells (PMID 21812421, 25316768)
- ON 01910 results in increased apoptotic process, in Colon, Cell Line, Tumor (PMID 21812421)
- ON 01910 results in increased apoptotic process, in Skin, Cell Line, Tumor (PMID 21812421)
- ON 01910 results in increased apoptotic process, in K562 Cells (PMID 21812421, 25472472, 26008977)
- ON 01910 results in increased apoptotic process, in T-Lymphocytes, Cell Line, Tumor (PMID 21812421)
- ON 01910 results in increased apoptotic process, in Liver, Cell Line, Tumor (PMID 21812421)
- ON 01910 results in increased apoptotic process, in KB Cells (PMID 21812421)
- ON 01910 results in increased apoptotic process, in U937 Cells (PMID 21812421, 25472472)
- ON 01910 results in increased apoptotic process, in HL-60 Cells (PMID 21812421, 25580850)
- ON 01910 results in increased apoptotic process, in Blood, Cell Line, Tumor (PMID 21812421, 25472472, 25580850)
- ON 01910 results in increased apoptotic process, in B-Lymphocytes, Cell Line, Tumor (PMID 21812421)
- ON 01910 results in increased apoptotic process, in Jurkat Cells (PMID 25580850)
- ON 01910 results in increased apoptotic process, in Blood, Tumor Cells, Cultured (PMID 25472472)
- ON 01910 results in increased apoptotic process, in B-Lymphocytes, Tumor Cells, Cultured (PMID 22351695)
- ON 01910 results in decreased B cell chemotaxis, in B-Lymphocytes, Tumor Cells, Cultured (PMID 22351695)
- ON 01910 results in increased cell death, in Prostate, Cell Line, Tumor (PMID 21812421)
- ON 01910 results in increased cell death, in B-Lymphocytes, Cell Line, Tumor (PMID 24223200, 27150054)
- ON 01910 results in increased cell death, in HeLa Cells (PMID 24748653)
- ON 01910 results in decreased cell migration, in Pancreas, Cell Line, Tumor (PMID 19029951)
- Imatinib Mesylate promotes the reaction [ON 01910 results in decreased cell population proliferation], in K562 Cells (PMID 26008977)
- Imatinib Mesylate promotes the reaction [ON 01910 results in decreased cell population proliferation], in Blood, Tumor Cells, Cultured (PMID 26008977)
- [ON 01910 co-treated with Gemcitabine] results in decreased cell population proliferation, in Pancreas, Tumor Cells, Cultured (PMID 20103597)
- ON 01910 promotes the reaction [Imatinib Mesylate results in decreased cell population proliferation], in K562 Cells (PMID 26008977)
- ON 01910 promotes the reaction [Imatinib Mesylate results in decreased cell population proliferation], in Blood, Tumor Cells, Cultured (PMID 26008977)
- ON 01910 promotes the reaction [ponatinib results in decreased cell population proliferation], in Blood, Tumor Cells, Cultured (PMID 26008977)
- ON 01910 results in decreased cell population proliferation, in Uterus, Cell Line, Tumor (PMID 21812421)
- ON 01910 results in decreased cell population proliferation, in Blood, Cell Line, Tumor (PMID 21812421, 25472472, 25580850)
- ON 01910 results in decreased cell population proliferation, in Ovary, Cell Line, Tumor (PMID 21812421, 24471873, 25316768)
- ON 01910 results in decreased cell population proliferation, in Breast, Cell Line, Tumor (PMID 21812421, 23658603, 24471873)
- ON 01910 results in decreased cell population proliferation, in B-Lymphocytes, Cell Line, Tumor (PMID 27150054)
- ON 01910 results in decreased cell population proliferation, in K562 Cells (PMID 26008977)
- ON 01910 results in decreased cell population proliferation, in Blood, Tumor Cells, Cultured (PMID 25472472, 26008977)
- ON 01910 results in decreased cell population proliferation, in HL-60 Cells (PMID 25580850)
- ON 01910 results in decreased cell population proliferation, in Jurkat Cells (PMID 25580850)
- ON 01910 results in decreased cell population proliferation, in HCT116 Cells (PMID 23658603, 24471873, 25316768)
- ON 01910 results in decreased cell population proliferation, in MCF-7 Cells (PMID 24471873, 25316768)
- ON 01910 results in decreased cell population proliferation, in Skin, Cell Line, Tumor (PMID 25316768)
- ON 01910 results in decreased cell population proliferation, in HeLa Cells (PMID 23658603, 24471873, 25316768)
- ON 01910 results in decreased cell population proliferation, in Pancreas, Cell Line, Tumor (PMID 19029951, 24471873, 25316768)
- ON 01910 results in decreased cell population proliferation, in Human Umbilical Vein Endothelial Cells (PMID 25316768)
- ON 01910 results in decreased cell population proliferation, in Lung, Fibroblasts, Cell Line (PMID 25316768)
- ON 01910 results in decreased cell population proliferation, in Dermis, Microvessels, Endothelial Cells, Cell Line (PMID 25316768)
- ON 01910 results in decreased cell population proliferation, in Head, Neck, Cell Line, Tumor (PMID 23873848)
- ON 01910 results in decreased cell population proliferation, in Colon, Cell Line, Tumor (PMID 23658603)
- [ON 01910 results in decreased cell population proliferation] which affects the localization of MYB protein, in B-Lymphocytes, Cell Line, Tumor (PMID 27150054)
- [ON 01910 results in decreased cell population proliferation] which affects the localization of TRAF6 protein, in B-Lymphocytes, Cell Line, Tumor (PMID 27150054)
- ON 01910 results in decreased centrosome cycle, in HeLa Cells (PMID 24748653)
- ON 01910 results in decreased cytokinesis, in Erythroid Cells (PMID 26724640)
- ON 01910 affects mitotic spindle assembly, in Blood, Cell Line, Tumor (PMID 25580850)
- ON 01910 affects mitotic spindle assembly, in HCT116 Cells (PMID 25316768)
- ON 01910 affects mitotic spindle assembly, in Ovary, Cell Line, Tumor (PMID 25316768)
- ON 01910 affects mitotic spindle assembly, in HeLa Cells (PMID 24748653)
- ON 01910 results in increased negative regulation of mitotic cell cycle, in Prostate, Cell Line, Tumor (PMID 21812421)
- ON 01910 results in increased negative regulation of mitotic cell cycle, in Fetus, Lung, Cells, Cultured (PMID 21812421)
- ON 01910 results in increased negative regulation of mitotic cell cycle, in B-Lymphocytes, Cell Line, Tumor (PMID 24223200, 27150054)
- ON 01910 results in increased negative regulation of mitotic cell cycle, in HL-60 Cells (PMID 25580850)
- ON 01910 results in increased negative regulation of mitotic cell cycle, in Jurkat Cells (PMID 25580850)
- ON 01910 results in increased negative regulation of mitotic cell cycle, in Blood, Cell Line, Tumor (PMID 21646468, 25472472, 25580850)
- ON 01910 results in increased negative regulation of mitotic cell cycle, in U937 Cells (PMID 25472472)
- ON 01910 results in increased negative regulation of mitotic cell cycle, in K562 Cells (PMID 25472472)
- ON 01910 results in increased negative regulation of mitotic cell cycle, in Blood, Tumor Cells, Cultured (PMID 25472472)
- ON 01910 results in increased negative regulation of mitotic cell cycle, in HCT116 Cells (PMID 25316768)
- ON 01910 results in increased negative regulation of mitotic cell cycle, in Ovary, Cell Line, Tumor (PMID 24471873, 25316768)
- ON 01910 results in increased negative regulation of mitotic cell cycle, in HeLa Cells (PMID 24529717, 24748653)
- ON 01910 results in increased negative regulation of mitotic cell cycle, in Lung, Cell Line, Tumor (PMID 24748653)
- ON 01910 results in increased negative regulation of mitotic cell cycle, in Bone and Bones, Cell Line, Tumor (PMID 24748653)
- ON 01910 results in increased negative regulation of mitotic cell cycle, in Cervix Uteri, Cell Line, Tumor (PMID 24529717)
- ON 01910 results in increased negative regulation of mitotic cell cycle, in Head, Neck, Cell Line, Tumor (PMID 23873848)
- Acetylcysteine inhibits the reaction [ON 01910 results in increased reactive oxygen species biosynthetic process], in B-Lymphocytes, Tumor Cells, Cultured (PMID 22351695)
- ON 01910 results in increased reactive oxygen species biosynthetic process, in B-Lymphocytes, Tumor Cells, Cultured (PMID 22351695)
- ON 01910 affects regulation of microtubule cytoskeleton organization, in Lung, Cell Line, Tumor (PMID 24748653)
- ON 01910 affects regulation of microtubule polymerization, in HCT116 Cells (PMID 25316768)
- ON 01910 affects regulation of mitochondrial membrane potential, in K562 Cells (PMID 25472472)
- ON 01910 affects regulation of mitochondrial membrane potential, in U937 Cells (PMID 25472472)
- ON 01910 affects regulation of mitochondrial membrane potential, in Blood, Cell Line, Tumor (PMID 25472472)
- ON 01910 affects regulation of mitochondrial membrane potential, in Blood, Tumor Cells, Cultured (PMID 25472472)
- ON 01910 results in increased release of cytochrome c from mitochondria, in Lymphocytes, Cell Line, Tumor (PMID 19198627)
